Complement C1q
Type: complex
Organism: Homo sapiens
Identifier: SIGNOR-C308
Members: C1QA, C1QB, C1QC

Curated causal relations that act on it:
Immune complexes (stimulus) up-regulates the activity of Complement C1q (complex) by binding.
  Evidence (PMID 29449492; in vitro): We used IgG monoclonal antibodies (mAbs) oligomerized through antigen-binding on liposomes or preformed antibody complexes in solution and applied tomography and single-particle cryo–electron microscopy (cryo-EM) to resolve the mechanisms of C1 binding and activation. Binding of C1 through its gC1q modules to mediators of inflammation, such as immunoglobulin G (IgG) or IgM antibodies (fig. S1, C and D), on cell surfaces activates the associated proteases and initiates the proteolytic cascade of complement

C1QBP (Complement component 1 Q subcomponent-binding protein, mitochondrial) down-regulates the activity of Complement C1q (complex) by binding.
  Evidence (PMID 28018340): Previous studies have shown that gC1qR inhibits aggregated IgG-mediated complement activation by binding to the gC1q site on C1q, thereby preventing IgG from binding to the gh's (28), suggesting that the binding sites for gC1qR and IgG on C1q may be identical or at least overlapping.

C1QA (Complement C1q subcomponent subunit A) is a component of Complement C1q (complex).
  Evidence (PMID 29449492; in vitro): C1q comprises 18 polypeptide chains; three chains of C1q-A, -B, and -C trimerize to form six collagen-like triple helices connected to six globular (trimeric) ligand-recognition (gC1q) modules (fig. S1B) (1).

C1QB (Complement C1q subcomponent subunit B) is a component of Complement C1q (complex).
  Evidence (PMID 29449492; in vitro): C1q comprises 18 polypeptide chains; three chains of C1q-A, -B, and -C trimerize to form six collagen-like triple helices connected to six globular (trimeric) ligand-recognition (gC1q) modules (fig. S1B) (1).

C1QC (Complement C1q subcomponent subunit C) is a component of Complement C1q (complex).
  Evidence (PMID 29449492; in vitro): C1q comprises 18 polypeptide chains; three chains of C1q-A, -B, and -C trimerize to form six collagen-like triple helices connected to six globular (trimeric) ligand-recognition (gC1q) modules (fig. S1B) (1).